Pathway figure: Consequences of EMT on innate signaling
Paper: Systems biology approaches to understanding Epithelial Mesenchymal Transition (EMT) in mucosal remodeling and signaling in asthma. Talha Ijaz, et al. World Allergy Organ J. 2014;7(1):13-13. PMC4068075, F3
Candidate Homo sapiens genes, from OCR of the figure and alias matching: TRAF3, TRAF1, RELA, CDK9, TNIP1, IL6
Candidate Mus musculus genes, from OCR of the figure and alias matching: Traf3, Traf1, Rela, Cdk9, Tnip1, Il6

Caption: Consequences of EMT on innate signaling. The innate NFkB pathway is composed of the rapidly responding (canonical)- and the slower responding (noncanonical) pathways. The canonical pathway controls the inflammatory response, and is coupled to the noncanonical pathway through a feed-forward pathway by the synthesis of TRAF1 and NFκB2, two rate limiting factors in noncanonical pathway activation. Through epigenetic reprogramming and enhanced transcriptional elongation through the cyclin dependent kinase (CDK), the rate-limiting TRAF1/NFκB2 translation is reduced, resulting in enhanced pathway activation in EMT.
